MNXR204695: reaction in the MetaNetX namespace

Reaction: PMF [side 1] + 16alpha,17beta-estriol 16-O-(beta-D-glucuronate) [side 1] = PMF [side 2] + 16alpha,17beta-estriol 16-O-(beta-D-glucuronate) [side 2]
Mass and charge balanced. Transport between compartments.

The same reaction in each source database:
- VMH ESTRIOLGLCt2: h [extracellular] + 16-Glucuronide-estriol [extracellular] => h [cytosol] + 16-Glucuronide-estriol [cytosol]
- VMH ESTRIOLGLCt2pp: h [periplasm] + 16-Glucuronide-estriol [periplasm] => h [cytosol] + 16-Glucuronide-estriol [cytosol]
